Reaction: Reduced glutathione + (1R,2S)-Naphthalene 1,2-oxide <-> (1R)-Hydroxy-(2R)-glutathionyl-1,2-dihydronaphthalene (SABIO-RK)
Pathways: Metabolism of xenobiotics by cytochrome P450
KEGG Reaction: R07002